L-tryptophan biosynthesis in Nitrosococcus oceani (strain ATCC 19707 / BCRC 17464 / JCM 30415 / NCIMB 11848 / C-107)

Class: Amino-acid biosynthesis

Sub-pathway: L-tryptophan from chorismate
Step 2 of 5: Anthranilate phosphoribosyltransferase, gene trpD (Noc_2496), UniProt Q3J897, EC 2.4.2.18
  N-(5-phospho-beta-D-ribosyl)anthranilate + diphosphate = 5-phospho-alpha-D-ribose 1-diphosphate + anthranilate [RHEA:11768]
  Cofactors: Mg(2+)
  Function: Catalyzes the transfer of the phosphoribosyl group of 5-phosphorylribose-1-pyrophosphate (PRPP) to anthranilate to yield N-(5'-phosphoribosyl)-anthranilate (PRA).
  Evidence for the pathway: by sequence model
Step 3 of 5: N-(5'-phosphoribosyl)anthranilate isomerase, gene trpF (Noc_1019), UniProt Q3JCB9, EC 5.3.1.24
  N-(5-phospho-beta-D-ribosyl)anthranilate = 1-(2-carboxyphenylamino)-1-deoxy-D-ribulose 5-phosphate [RHEA:21540]
  Evidence for the pathway: by sequence model
Step 5 of 5: Tryptophan synthase alpha chain, gene trpA (Noc_1021), UniProt Q3JCB7, EC 4.2.1.20
  (1S,2R)-1-C-(indol-3-yl)glycerol 3-phosphate + L-serine = D-glyceraldehyde 3-phosphate + L-tryptophan + H2O [RHEA:10532]
  Evidence for the pathway: by sequence model
